FGFR1
Type: protein
Organism: Homo sapiens
Identifier: P11362
Protein name: Fibroblast growth factor receptor 1

Curated causal relations that act on it:
FGF1 (Fibroblast growth factor 1) up-regulates FGFR1 by binding.
  Evidence (PMID 11030354; Homo sapiens): Crystal structure of a ternary fgf-fgfr-heparin complex reveals a dual role for heparin in fgfr binding and dimerization.

FGF1 (Fibroblast growth factor 1) up-regulates the activity of FGFR1 by binding.
  Evidence (PMID 18940940; Homo sapiens, adipose tissue): Together these data highlight the unique nature of the role of FGF-1 during the earliest stages of adipogenesis and establish a role for FGFR1 in human adipogenesis, identifying FGFR1 as a potential therapeutic target to reduce obesity.

FGF5 (Fibroblast growth factor 5) up-regulates FGFR1 by binding.
  Evidence (PMID 8386828; Homo sapiens): Fgf-5 can bind and induce autophosphorylation of human fgf receptors (fgfr) 1 and 2.

SDC4 (Syndecan-4) up-regulates the activity of FGFR1 by binding.
  Evidence (PMID 23970415; Homo sapiens): Syndecan-4, a ubiquitous cell surface proteoglycan, mediates numerous cellular processes through signaling pathways that affect cellular proliferation, migration, mechanotransduction and endocytosis. These effects are achieved through syndecan-4 functioning as both a co-receptor for the fibroblast growth factor receptors (FGFR1-FGFR4) and its ability to independently activate signaling pathways upon ligand binding. As an FGFR co-receptor, syndecan-4 strengthens the duration and intensity of downstream signaling upon ligand binding

EPHA4 (Ephrin type-A receptor 4) up-regulates the activity of FGFR1 by phosphorylation.
  Evidence (PMID 22040915; Homo sapiens): EphA4 and FGFR1 heterodimer promotes FGFR1 signaling in glioma cell line. Ligand stimulation of EphA4 stimulates FGFR1 phosphorylation and signaling.

FGFR1 (Fibroblast growth factor receptor 1) up-regulates FGFR1 by phosphorylation at Tyr280 (VEFMCKVySDPQPHI), Tyr766 (ALTSNQEyLDLSMPL), Tyr585 (PPGLEYCyNPSHNPE), Tyr730 (SNCTNELyMMMRDCW), Tyr463 (MLAGVSEyELPEDPR), Tyr307 (IGPDNLPyVQILKTA), Tyr154 (NRMPVAPyWTSPEKM), Tyr583 (RRPPGLEyCYNPSHN), Tyr605 (KDLVSCAyQVARGME), Tyr653 (RDIHHIDyYKKTTNG), Tyr654 (DIHHIDYyKKTTNGR).
  Evidence (PMID 12601080; Homo sapiens): Fgfr signaling is under the control of tyrosine phosphorylation to elicit activation of cellular signaling cascades. Ligand binding induces receptor dimerization and transphosphorylation. Fgfr1 contains eleven tyrosine residues (tyr154, tyr280, tyr307, tyr463, tyr585, tyr605, tyr653, tyr654, tyr730 and tyr766), some of which are directly involved regulating the activity of the receptor and others bind to activate substrates leading to the activation of various transduction pathways.
  Evidence (PMID 19224897; Rattus norvegicus): This second-stage autophosphorylation occurs on y583, in the kinase insert region (a noncatalytic sequence within the kinase domain), followed by autophosphorylation of y463 in the juxtamembrane region, y766 in the c-terminal tail, and y585 in the kinase insert region (1). The third-stage autophosphorylation takes place on the second tyrosine in the activation loop (y654), resulting in an additional 10-fold increase in the intrinsic tyrosine kinase activity of fgfr1.
  Evidence (PMID 8622701; Rattus norvegicus, L-6 myoblast cell, PC-12 cell): In this report, we describe the identification of six additional autophosphorylation sites (y-463, y-583, y-585, y-653, y-654 and y-730) on fgfr1.We have proposed that the role of the third stage of autophosphorylation is to enable the efficient tyrosine phosphorylation of substrate proteins that are physically bound to the receptor molecule by a maximally activated fgfr1
  Evidence (PMID 19224897; Rattus norvegicus): Autophosphorylation of Y653 is followed by the ordered autophosphorylation of several key tyrosine residues within binding sites for the SH2 or PTB domains of signaling proteins that bind to and are phosphorylated by activated FGFR1. This second-stage autophosphorylation occurs on Y583, in the kinase insert region (a noncatalytic sequence within the kinase domain), followed by autophosphorylation of Y463 in the juxtamembrane region, Y766 in the C-terminal tail, and Y585 in the kinase insert region
  Evidence (PMID 19224897; Rattus norvegicus, Rat-1 cell): This second-stage autophosphorylation occurs on Y583, in the kinase insert region (a noncatalytic sequence within the kinase domain), followed by autophosphorylation of Y463 in the juxtamembrane region, Y766 in the C-terminal tail, and Y585 in the kinase insert region
  Evidence (PMID 8443592; Homo sapiens): Tyrosine residues 154 and 307, which are in the extracellular domain of transmembrane receptor isoforms and are in an unusual sequence context for tyrosine phosphorylation, were also phosphorylated.
  Evidence (PMID 19224897; Rattus norvegicus): Furthermore, under conditions in which wild-type or mutant FGFR1 are overexpressed, Y463, Y583, Y585, and Y730 are dispensable for tyrosine phosphorylation of Shc, the mitogen-activated protein kinase (MAPK) response, and stimulation of FGFR1-mediated cell proliferation and differentiation
  Evidence (PMID 8622701; Rattus norvegicus, L-6 myoblast cell, PC-12 cell): In this report, we describe the identification of six additional autophosphorylation sites (y-463, y-583, y-585, y-653, y-654 and y-730) on fgfr1. We demonstrate that autophosphorylation on tyrosines 653 and 654 is important for activation of tyrosine kinase activity of fgfr1 and is therefore essential for fgfr1-mediated biological responses.

PRKCE (Protein kinase C epsilon type) up-regulates FGFR1 by phosphorylation at Ser779 (PLDQYSPsFPDTRSS).
  Evidence (PMID 23564461; Homo sapiens, neuron): Phosphorylation of serine 779 in fibroblast growth factor receptor 1 and 2 by protein kinase c(epsilon) regulates ras/mitogen-activated protein kinase signaling and neuronal differentiationour findings show that in addition to fgfr tyrosine phosphorylation, the phosphorylation of a conserved serine residue, ser(779), can quantitatively control ras/mapk signaling to promote specific cellular responses.

(2R)-1-[[4-[(4-fluoro-2-methyl-1H-indol-5-yl)oxy]-5-methyl-6-pyrrolo[2,1-f][1,2,4]triazinyl]oxy]-2-propanol (chemical) down-regulates the activity of FGFR1 by chemical inhibition.
  Evidence (PMID 22037378; in vitro): Our data set represents the most detailed comprehensive assessment of the reactivity of known and clinical kinase inhibitors across the kinome published to date.   The data also show that for at least 15 of the 27 kinases that are the primary, intended targets for the compounds tested and that are represented in the assay panel, selective inhibitors, as assessed by both absolute selectivity across the kinome and selectivity relative to the primary target, are among the 72 tested here.

2-Hydroxy-3-[N-[4-[methyl-[2-(4-methylpiperazin-1-yl)acetyl]amino]phenyl]-C-phenylcarbonimidoyl]-1H-indole-6-carboxylic acid (chemical) down-regulates the activity of FGFR1 by chemical inhibition.
  Evidence (PMID 22037378; in vitro): Our data set represents the most detailed comprehensive assessment of the reactivity of known and clinical kinase inhibitors across the kinome published to date.   The data also show that for at least 15 of the 27 kinases that are the primary, intended targets for the compounds tested and that are represented in the assay panel, selective inhibitors, as assessed by both absolute selectivity across the kinome and selectivity relative to the primary target, are among the 72 tested here.

BGJ-398 (chemical) down-regulates FGFR1 by chemical inhibition.
  Evidence (Other; Homo sapiens; Selleck)

Brivanib alaninate (chemical) down-regulates FGFR1 by chemical inhibition.
  Evidence (Other; Homo sapiens; Selleck)

PD173074 (chemical) down-regulates FGFR1 by chemical inhibition.
  Evidence (Other; Homo sapiens; Selleck)

nintedanib (chemical) down-regulates the activity of FGFR1 by chemical inhibition.
  Evidence (PMID 18559524; in vitro): In this report, we describe the preclinical profile of BIBF 1120, a combined VEGFR, FGFR, and PDGFR inhibitor currently entering phase III clinical studies in non–small cell lung carcinoma and other cancers.

orantinib (chemical) down-regulates FGFR1 by chemical inhibition.
  Evidence (Other; Homo sapiens; Selleck)

pazopanib (chemical) down-regulates the activity of FGFR1 by chemical inhibition.
  Evidence (PMID 18620382; Homo sapiens, HUVEC cell): Pyrimidine 13 showed good potency against all the human VEGFR receptors with an IC50 of 10, 30, and 47 nM for VEGFR-1, -2, and -3, respectively. Significant activity was also seen against the closely related tyrosine receptor kinases PDGFRβ, c-Kit, FGF-R1, and c-fms with IC50's of 84, 74, 140, and 146 nM, respectively.

ponatinib (chemical) down-regulates the activity of FGFR1 by chemical inhibition.
  Evidence (PMID 23468082; Homo sapiens): Ponatinib is an oral multitargeted kinase inhibitor that potently inhibits all 4 members of the FGFR family.
  Evidence (PMID 23563700; Homo sapiens, non-small cell lung cancer cell): Ponatinib was able to significantly inhibit the growth of primary lung cancer cultures in vitro. Our data indicate that pharmacological inhibition of FGFR1 kinase activity with ponatinib may be effective for the treatment of lung cancer patients whose tumors overexpress FGFR1.

regorafenib (chemical) down-regulates the activity of FGFR1 by chemical inhibition.
  Evidence (PMID 26254357; Homo sapiens): A novel multi-kinase inhibitor, regorafenib (Figure 1), inhibits vascular endothelial growth factor receptor (VEGFR) 1, VEGFR2, and VEGFR3, that play key roles in angiogenesis, and fibroblast growth factor receptor (FGFR) 1, platelet-derived growth factor receptor-β (PDGFR-β), tyrosine kinase with immunoglobulin and epidermal growth factor homology domain 2 (TIE2) and the mutant oncogenic kinase KIT, RET, B-RAF

sorafenib tosylate (chemical) down-regulates the activity of FGFR1 by chemical inhibition.
  Evidence (PMID 16757355; in vitro): Further characterization of sorafenib revealed that this molecule was a multikinase inhibitor that targeted the vascular endothelial growth factor receptor family (VEGFR-2 and VEGFR-3) and platelet-derived growth factor receptor family (PDGFR-beta and Kit), which play key roles in tumor progression and angiogenesis. The in vitro and cellular profile of sorafenib is summarized in Table I.

DUSP26 (Dual specificity protein phosphatase 26) down-regulates the activity of FGFR1 by dephosphorylation.
  Evidence (PMID 28701747; Homo sapiens): NEAP and DUSP26 dephosphorylated TrkA and FGFR1 directly. We found that NEAP, but not its phosphatase-defective mutant, suppressed nerve growth factor (NGF) receptor TrkA and fibroblast growth factor receptor 1 (FGFR1) activation in PC12 cells

ERK1/2 (protein family: MAPK3, MAPK1) down-regulates FGFR1 by phosphorylation at Ser777 (SMPLDQYsPSFPDTR).
  Evidence (PMID 23405013; Homo sapiens): Erk-mediated phosphorylation of fibroblast growth factor receptor 1 on ser777 inhibits signaling

Gbeta (protein family: GNB5, GNB3, GNB1, GNB2, GNB4) down-regulates FGFR1 by phosphorylation.
  Evidence (PMID 23405013; Homo sapiens; inferred from 70% family members): Erk-mediated phosphorylation of fibroblast growth factor receptor 1 on ser777 inhibits signaling

MAPK1 (Mitogen-activated protein kinase 1) down-regulates FGFR1 by phosphorylation at Ser777 (SMPLDQYsPSFPDTR).
  Evidence (PMID 23405013; Homo sapiens): Erk-mediated phosphorylation of fibroblast growth factor receptor 1 on ser777 inhibits signaling

MAPK14 (Mitogen-activated protein kinase 14) down-regulates FGFR1 by phosphorylation at Ser777 (SMPLDQYsPSFPDTR).
  Evidence (PMID 20626350; Homo sapiens): Fgfr1 translocation requires p38 mapk activation which phosphorylates the c-term tail of fgfr1 on ser777

MAPK3 (Mitogen-activated protein kinase 3) down-regulates FGFR1 by phosphorylation at Ser777 (SMPLDQYsPSFPDTR).
  Evidence (PMID 23405013; Homo sapiens): Erk-mediated phosphorylation of fibroblast growth factor receptor 1 on ser777 inhibits signaling

RPS6KA3 (Ribosomal protein S6 kinase alpha-3) down-regulates the quantity of FGFR1 by phosphorylation at Ser789 (DTRSSTCsSGEDSVF).
  Evidence (PMID 24141780; Homo sapiens, U2-OS cell): Both in vitro and in vivo experiments confirmed the interaction and we show that phosphorylated RSK2 binds to and phosphorylates serine 789 in the C-terminal tail of FGFR1.prevention of FGFR1 phosphorylation by inhibition of RSK2 activity or mutation of serine 789 to alanine reduced FGFR1 endocytosis and ubiquitination explaining mechanistically the prolonged signaling activity.